MNXR154777: Transport of AsntyrGly, Extracellular

Reaction: PMF [side 1] + Asparaginyl-Tyrosyl-Glycine [side 1] = PMF [side 2] + Asparaginyl-Tyrosyl-Glycine [side 2]
Mass and charge balanced. Transport between compartments.
Compounds:
- PMF (MNXM01; mnx:PMF), H, charge 1, SMILES [H+]
- Asparaginyl-Tyrosyl-Glycine (MNXM744643; biggM:asntyrgly), C15H20N4O6, charge 0, SMILES NC(=O)C[C@@H](N)C(=O)N[C@@H](CC1=CC=C(O)C=C1)C(=O)NCC(=O)O

The same reaction in each source database:
- BiGG ASNTYRGLYt (Transport of AsntyrGly, Extracellular): H+ [cytosol] + Asparaginyl-Tyrosyl-Glycine [cytosol] = H+ [extracellular] + Asparaginyl-Tyrosyl-Glycine [extracellular]
- VMH ASNTYRGLYt: h [extracellular] + Asparaginyl-Tyrosyl-Glycine [extracellular] => h [cytosol] + Asparaginyl-Tyrosyl-Glycine [cytosol]
